# flagellar transcriptional activator FlhD
KEGG ortholog K02403
Symbol: flhD

Pathways:
  Two-component system (map02020)
  Quorum sensing (map02024)
  Biofilm formation - Escherichia coli (map02026)
  Flagellar assembly (map02040)

Functional classification:
  KEGG Orthology (KO) > Brite Hierarchies > Protein families: signaling and cellular processes > Bacterial motility proteins
  Bacterial motility proteins > Flagellar system > Flagellar assembly proteins > Stator

Genes in model organisms:
  Escherichia coli K-12 MG1655: flhD

References:
  Bartlett DH et al. Flagellar transcriptional activators FlbB and FlaI: gene sequences and 5' consensus sequences of operons under FlbB and FlaI control. J Bacteriol 170:1575-81 (1988) PMID:2832369
